Text mining of the figure suggests these Homo sapiens genes: TH, TBXT, HT, TBX1, ROBO1, FGF8, SHH, FGFR1
Text mining of the figure suggests these Mus musculus genes: Th, di, Ht, Tbx1, Robo1, Fgf8, Shh

Caption: The SDF1/CXCR4 signaling pathway: A new player involved in DiGeorge/22q11-deletion syndrome malformations. A. Schematic representation of the different NC cell populations that colonize the pharyngeal arches, the cardiac outflow tract and the cranial ganglia. NC cells that express the CXCR4 receptor and respond to SDF1 signals allowing them to migrate along the superficial ectoderm and populate the arches and the cardiac outflow tract are indicated in red. Those which do not express CXCR4 and migrate ventrally to contribute to the cranial sensory ganglia are in blue. Arrows indicate the level of origin of NC cells along the rostro-caudal axis. tel, telencephalon; di, diencephalon; mes, mesencephalon; r1-r8, rhombomeres 1-8; V, trigeminal ganglion; VII/VIII, facial and vestibuloacoustic ganglia; IX/X, glossopharyngeal and vagal ganglia; PA1-6, pharyngeal arches 1-6; ht, heart; ot, outflow tract. B. Putative signaling pathways regulating migration, survival and differentiation of NC cells in PA1-2 and PA3-6, respectively. The tissular origin of the signal (enodermal or ectodermal) is indicated. Single arrows with plain line represent demonstrated (direct or indirect) regulations and double arrows indicate reciprocal regulations. Arrows with dashed line and associated with question marks represent hypothetical regulatory pathways. C. Lists of the main NC derivatives generated in PA1-2 and PA3-6, respectively, and of the corresponding disorders commonly observed in 22q11DS. Neural defects consecutive to CXCR4 signaling defects and causing mental retardation and other psychiatric disorders are not listed because, to our knowledge, they are not directly related with anomalies in pharyngeal NC cells.
Paper: SDF1-CXCR4 signaling: A new player involved in DiGeorge/22q11-deletion syndrome. Jean-Loup Duband, et al. Rare Dis. 2016;4(1):e1195050. PMC4961262, F1
Pathway figure: The SDF1/CXCR4 signaling pathway
